oHSV combination with chemotherapy for solid tumors(A) oHSV therapy targets multiple components of DNA damage response (DDR) and thus synergizes with poly (ADP-ribose) polymerase (PARP) inhibitors by sensitizing cancer cells to PARP inhibition
Oncolytic HSV and cancer drug interactions: Current clinical status and future directions. Karina Vázquez-Arreguín, et al. Mol Ther. 2025 Oct 01;33(10). PMC12848247, F2

oHSV combination with chemotherapy for solid tumors(A) oHSV therapy targets multiple components of DNA damage response (DDR) and thus synergizes with poly (ADP-ribose) polymerase (PARP) inhibitors by sensitizing cancer cells to PARP inhibition. (B) Gemcitabine, an antimetabolite agent, in addition to interfering with DNA synthesis, reduces the number of MDSCs in the tumor, enhancing virus-induced killing. (C) Topoisomerase inhibitors induce DDRs that result in enhanced virus replication and cytotoxicity. (D) Platinum-based agents, including cisplatin, inhibit DNA synthesis through the generation of DNA adducts. The resulting DNA damage leads to the activation of cGAS-STING, which in turn enhances antigen presentation, augmenting the antitumor immune response. oHSV synergizes with cisplatin therapy by modulating the exosomal pathway, therefore preventing drug efflux. (E) Alkylating agents such as cyclophosphamide (CPA) synergize with oHSV therapy by preventing immune cell infiltration, allowing for enhanced virus replication and spread. (F) HDAC inhibitors synergize with oHSVs by inhibiting antiviral responses, including interferon, therefore allowing for enhanced viral replication and efficacy
